Cholesterol biosynthesis theme analysis
Integrative pathway dissection of molecular mechanisms of moxLDL-induced vascular smooth muscle phenotype transformation. George S Karagiannis, et al. BMC Cardiovasc Disord. 2013;13:4-4. PMC3556327, F4

Cholesterol biosynthesis theme analysis. (A) Cholesterol biosynthesis theme from enrichment map. (B) Cholesterol biosynthesis-associated heatmap. (C) Network of interactions among moxLDL-SMC cholesterol metabolism related genes, as retrieved by the GeneMANIA website, colored by gene expression at 3h (node center) and 21h (node border). Red indicates up-regulation, blue indicates down-regulation and white indicates no differential expression or no expression data available. Circles represent genes and connecting lines represent interactions between genes. The network was generated using a GeneMANIA query of 43 cholesterol synthesis related genes (large circles) differentially expressed at either 3h or 21h. GeneMANIA retrieved known and predicted interactions between these genes and added extra genes (smaller white circles) that are strongly connected to query genes (we used the default setting of 20 additional connecting genes). Light blue lines indicate pathway interactions from the Reactome pathway database, dark blue lines indicate experimentally determine physical interactions, from various protein interaction databases included in GeneMANIA, and brown lines indicate predicted interactions, mostly from the I2D database of protein interactions predicted from experimentally determined physical interactions in other species. GeneMANIA advanced settings were used to search only physical, pathway and the default set of predicted networks. We excluded co-expression, co-localization and genetic interaction networks from the search to focus the analysis on higher confidence physical and pathway interactions.

Text mining of the figure suggests these Homo sapiens genes: SCAP, LCAT, ACADVL
